Organism: Saccharomyces cerevisiae (strain ATCC 204508 / S288c) (Baker's yeast)

Sub-pathway: L-valine from pyruvate
Step 1 of 4: Acetolactate synthase catalytic subunit, mitochondrial, gene ILV2 (YMR108W), UniProt P07342, EC 2.2.1.6
  2 pyruvate + H(+) => (2S)-2-acetolactate + CO2 [RHEA:25249] PMID:10213630
  2-oxobutanoate + pyruvate + H(+) => (S)-2-ethyl-2-hydroxy-3-oxobutanoate + CO2 [RHEA:27654] PMID:10213630
  Cofactors: Mg(2+), thiamine diphosphate
  Regulation: The regulatory subunit ILV6 stimulates enzymatic activity seven- to tenfold and confers sensitivity to inhibition by valine and activation by ATP.
  Location: Mitochondrion
  Function: Catalytic subunit of mitochondrial acetolactate synthase, which catalyzes the first of a series of common steps in the biosynthesis of the branched-chain amino acids. Catalyzes the irreversible decarboxylation of pyruvate to a bound hydroxyethyl group that then condenses with either a second pyruvate molecule to form 2-acetolactate (AL) or with 2-ketobutyrate to form 2-aceto-2-hydroxybutyrate (AHB). The first product is the precursor for valine and leucine biosynthesis, while the second leads to isoleucine.
  Evidence for the pathway: curator inference (PMID:10213630)
Step 1 of 4: Acetolactate synthase small subunit, mitochondrial, gene ILV6 (YCL009C), UniProt P25605
  Location: Mitochondrion
  Function: Regulatory subunit of mitochondrial acetolactate synthase, which catalyzes the first of a series of common steps in the biosynthesis of the branched-chain amino acids. Stimulates activity of the acetolactate synthase catalytic subunit ILV2 seven- to tenfold and confers sensitivity to inhibition by valine and activation by ATP.
  Evidence for the pathway: curator inference (PMID:10213630)
Step 2 of 4: Ketol-acid reductoisomerase, mitochondrial, gene ILV5 (YLR355C), UniProt P06168, EC 1.1.1.86
  (2S)-2-acetolactate + NADPH + H(+) => (2R)-2,3-dihydroxy-3-methylbutanoate + NADP(+) [RHEA:22068] PMID:3027658
  (S)-2-ethyl-2-hydroxy-3-oxobutanoate + NADPH + H(+) => (2R,3R)-2,3-dihydroxy-3-methylpentanoate + NADP(+) [RHEA:13493]
  Cofactors: Mg(2+)
  Location: Mitochondrion
  Evidence for the pathway: curator inference (PMID:3027658)
Step 3 of 4: Dihydroxy-acid dehydratase, mitochondrial, gene ILV3 (YJR016C), UniProt P39522, EC 4.2.1.9
  (2R)-2,3-dihydroxy-3-methylbutanoate => 3-methyl-2-oxobutanoate + H2O [RHEA:24809] PMID:20008079, PMID:27532773
  (2R,3R)-2,3-dihydroxy-3-methylpentanoate => (S)-3-methyl-2-oxopentanoate + H2O [RHEA:27694]
  Cofactors: [2Fe-2S] cluster, Mg(2+)
  Regulation: Catalytic activity is inactivated under iron-limiting conditions.
  Location: Mitochondrion
  Evidence for the pathway: curator inference
Step 4 of 4: Branched-chain-amino-acid aminotransferase, mitochondrial, gene BAT1 (YHR208W), UniProt P38891, EC 2.6.1.42
  4-methyl-2-oxopentanoate + L-glutamate => L-leucine + 2-oxoglutarate [RHEA:18321] PMID:8798704
  (S)-3-methyl-2-oxopentanoate + L-glutamate => L-isoleucine + 2-oxoglutarate [RHEA:24801] PMID:8798704
  3-methyl-2-oxobutanoate + L-glutamate => L-valine + 2-oxoglutarate [RHEA:24813] PMID:8798704
  4-methylsulfanyl-2-oxobutanoate + an L-alpha-amino acid => a 2-oxocarboxylate + L-methionine [RHEA:31763] PMID:18625006
  Cofactors: pyridoxal 5'-phosphate
  Location: Mitochondrion matrix
  Evidence for the pathway: curator inference (PMID:21267457, PMID:8702755, PMID:8798704)
Step 4 of 4: Branched-chain-amino-acid aminotransferase, cytosolic, gene BAT2 (YJR148W), UniProt P47176, EC 2.6.1.42
  L-leucine + 2-oxoglutarate => 4-methyl-2-oxopentanoate + L-glutamate [RHEA:18321] PMID:8798704
  L-isoleucine + 2-oxoglutarate => (S)-3-methyl-2-oxopentanoate + L-glutamate [RHEA:24801] PMID:8798704
  L-valine + 2-oxoglutarate => 3-methyl-2-oxobutanoate + L-glutamate [RHEA:24813] PMID:8798704
  4-methylsulfanyl-2-oxobutanoate + an L-alpha-amino acid => a 2-oxocarboxylate + L-methionine [RHEA:31763] PMID:18625006
  Cofactors: pyridoxal 5'-phosphate
  Location: Cytoplasm
  Evidence for the pathway: curator inference (PMID:21267457, PMID:8702755, PMID:8798704)

Pathway: L-valine biosynthesis (amino-acid biosynthesis) in Saccharomyces cerevisiae (strain ATCC 204508 / S288c) (Baker's yeast).
